Reaction catalysed:
- 2,3-dihydrobiochanin A + NADP(+) = biochanin A + NADPH + 2 H(+)
Rhea reactions: 2,3-dihydrobiochanin A + NADP(+) = biochanin A + NADPH + 2 H(+) (RHEA:12817)

This is EC 1.3.1.46, biochanin-A reductase.
Class: Oxidoreductases (EC 1.-.-.-) > Acting on the CH-CH group of donors (EC 1.3.-.-) > With NAD(+) or NADP(+) as acceptor (EC 1.3.1.-)
Comments:
- Some other isoflavones are reduced to the corresponding isoflavanones.
